Type: complex
Organism: Homo sapiens

Curated causal relations that act on it:
1. DAB2IP (Disabled homolog 2-interacting protein) up-regulates the activity of [this complex] by binding.
  Evidence (PMID 20080667; Homo sapiens): DAB2IP interacts via its C2 domain with GSK3β, recruiting phosphatase PP2A for S9 de-phosphorylation and leading to GSK3β activation
2. PPP2CA (Serine/threonine-protein phosphatase 2A catalytic subunit alpha isoform) is a component of [this complex].
  Evidence (PMID 23454242; Homo sapiens): [PP2A] ... is multifarious as it is composed of catalytic, scaffold and regulatory subunits. The catalytic and scaffold subunits have two isoforms and the regulatory subunit has four different families containing different isoforms. The regulatory subunit is the most diverse with temporal and spatial specificity.
3. PPP2R1A (Serine/threonine-protein phosphatase 2A 65 kDa regulatory subunit A alpha isoform) is a component of [this complex].
  Evidence (PMID 23454242; Homo sapiens): [PP2A] ... is multifarious as it is composed of catalytic, scaffold and regulatory subunits. The catalytic and scaffold subunits have two isoforms and the regulatory subunit has four different families containing different isoforms. The regulatory subunit is the most diverse with temporal and spatial specificity.
4. PPP2R2B (Serine/threonine-protein phosphatase 2A 55 kDa regulatory subunit B beta isoform) is a component of [this complex].
  Evidence (PMID 23454242; Homo sapiens): [PP2A] ... is multifarious as it is composed of catalytic, scaffold and regulatory subunits. The catalytic and scaffold subunits have two isoforms and the regulatory subunit has four different families containing different isoforms. The regulatory subunit is the most diverse with temporal and spatial specificity.

Regulated entity: PP2Ca_R1A_Bd
Identifier: SIGNOR-C133
Members: PPP2R1A, PPP2CA, PPP2R2B